SZ(+)-(S)-202-791
Type: synthetic organic

Targets:
Cav1.1 [CACNA1S] (activator, non-selective; human)
Cav1.2 [CACNA1C] (activator, non-selective; human)